Kinase: Fam20c (FAM20C, golgi associated secretory pathway kinase)
Species: Mus musculus
Database: PhosphoSitePlus kinase-substrate dataset
Notation: residue and position, then seven residues on each side, with modifiable residues in lower case

Substrates (1):
- Fgf23 (fibroblast growth factor 23): S212 SCSRELPsAEEGGPA (in vivo)
